Uroporphyrinogens
Rattus norvegicus, Comparative Toxicogenomics Database, MeSH D014577

Interactions in context:
- CYP1A2 protein results in increased oxidation of Uroporphyrinogens (PMID 1617633)
- [Methylcholanthrene results in increased activity of CYP1A2 protein] which results in increased oxidation of Uroporphyrinogens (PMID 1617633)
